Organism: Saccharomyces cerevisiae
Category: Metabolite Pathway / Metabolic

Summary
The metabolism of pyrimidines begins with L-glutamine interacting with water molecule and a hydrogen carbonate through an ATP driven carbamoyl phosphate synthetase resulting in a hydrogen ion, an ADP, a phosphate, an L-glutamic acid and a carbamoyl phosphate. The latter compound interacts with an L-aspartic acid through a aspartate transcarbamylase resulting in a phosphate, a hydrogen ion and a N-carbamoyl-L-aspartate. The latter compound interacts with a hydrogen ion through a dihydroorotase resulting in the release of a water molecule and a 4,5-dihydroorotic acid. This compound interacts with an ubiquinone-1 through a dihydroorotate dehydrogenase, type 2 resulting in a release of an ubiquinol-1 and an orotic acid. The orotic acid then interacts with a phosphoribosyl pyrophosphate through a orotate phosphoribosyltransferase resulting in a pyrophosphate and an orotidylic acid. The latter compound then interacts with a hydrogen ion through an orotidine-5 '-phosphate decarboxylase, resulting in an release of carbon dioxide and an Uridine 5' monophosphate. The Uridine 5' monophosphate process to get phosphorylated by an ATP driven UMP kinase resulting in the release of an ADP and an Uridine 5--diphosphate. Uridine 5-diphosphate can be metabolized in multiple ways in order to produce a Deoxyuridine triphosphate. 1.-Uridine 5-diphosphate interacts with a reduced thioredoxin through a ribonucleoside diphosphate reductase 1 resulting in the release of a water molecule and an oxidized thioredoxin and an dUDP. The dUDP is then phosphorylated by an ATP through a nucleoside diphosphate kinase resulting in the release of an ADP and a DeoxyUridine triphosphate. 2.-Uridine 5-diphosphate interacts with a reduced NrdH glutaredoxin-like protein through a Ribonucleoside-diphosphate reductase 1 resulting in a release of a water molecule, an oxidized NrdH glutaredoxin-like protein and a dUDP. The dUDP is then phosphorylated by an ATP through a nucleoside diphosphate kinase resulting in the release of an ADP and a DeoxyUridine triphosphate. 3.-Uridine 5-diphosphate is phosphorylated by an ATP-driven nucleoside diphosphate kinase resulting in an ADP and an Uridinetriphosphate. The latter compound interacts with a reduced flavodoxin through ribonucleoside-triphosphate reductase resulting in the release of an oxidized flavodoxin, a water molecule and a Deoxyuridine triphosphate 4.-Uridine 5-diphosphate is phosphorylated by an ATP-driven nucleoside diphosphate kinase resulting in an ADP and an Uridinetriphosphate The uridine triphosphate interacts with a L-glutamine and a water molecule through an ATP driven CTP synthase resulting in an ADP, a phosphate, a hydrogen ion, an L-glutamic acid and a cytidine triphosphate. The cytidine triphosphate interacts with a reduced flavodoxin through a ribonucleoside-triphosphate reductase resulting in the release of a water molecule, an oxidized flavodoxin and a dCTP. The dCTP interacts with a water molecule and a hydrogen ion through a dCTP deaminase resulting in a release of an ammonium molecule and a Deoxyuridine triphosphate. 5.-Uridine 5-diphosphate is phosphorylated by an ATP-driven nucleoside diphosphate kinase resulting in an ADP and an Uridinetriphosphate The uridine triphosphate interacts with a L-glutamine and a water molecule through an ATP driven CTP synthase resulting in an ADP, a phosphate, a hydrogen ion, an L-glutamic acid and a cytidine triphosphate. The cytidine triphosphate then interacts spontaneously with a water molecule resulting in the release of a phosphate, a hydrogen ion and a CDP. The CDP then interacts with a reduced NrdH glutaredoxin-like protein through a ribonucleoside-diphosphate reductase 2 resulting in the release of a water molecule, an oxidized NrdH glutaredoxin-like protein and a dCDP. The dCDP is then phosphorylated through an ATP driven nucleoside diphosphate kinase resulting in an ADP and a dCTP. The dCTP interacts with a water molecule and a hydrogen ion through a dCTP deaminase resulting in a release of an ammonium molecule and a Deoxyuridine triphosphate. 6.-Uridine 5-diphosphate is phosphorylated by an ATP-driven nucleoside diphosphate kinase resulting in an ADP and an Uridinetriphosphate The uridine triphosphate interacts with a L-glutamine and a water molecule through an ATP driven CTP synthase resulting in an ADP, a phosphate, a hydrogen ion, an L-glutamic acid and a cytidine triphosphate. The cytidine triphosphate then interacts spontaneously with a water molecule resulting in the release of a phosphate, a hydrogen ion and a CDP. The CDP interacts with a reduced thioredoxin through a ribonucleoside diphosphate reductase 1 resulting in a release of a water molecule, an oxidized thioredoxin and a dCDP. The dCDP is then phosphorylated through an ATP driven nucleoside diphosphate kinase resulting in an ADP and a dCTP. The dCTP interacts with a water molecule and a hydrogen ion through a dCTP deaminase resulting in a release of an ammonium molecule and a Deoxyuridine triphosphate. The deoxyuridine triphosphate then interacts with a water molecule through a nucleoside triphosphate pyrophosphohydrolase resulting in a release of a hydrogen ion, a phosphate and a dUMP. The dUMP then interacts with a methenyltetrahydrofolate through a thymidylate synthase resulting in a dihydrofolic acid and a 5-thymidylic acid. Then 5-thymidylic acid is then phosphorylated through a nucleoside diphosphate kinase resulting in the release of an ADP and thymidine 5'-triphosphate.

Reactions
1. a reduced flavodoxin + Cytidine triphosphate => an oxidized flavodoxin + dCTP + Water; catalyst: ribonucleoside-triphosphate reductase
2. dCTP + Water + Hydrogen Ion => Deoxyuridine triphosphate + Ammonium; catalyst: dCTP deaminase; EC 3.5.4.13
3. Deoxyuridine triphosphate + Water => Hydrogen Ion + dUMP + Phosphate; catalyst: nucleoside triphosphate pyrophosphohydrolase, deoxyuridine triphosphatase; EC 3.6.1.23
4. 5,10-methenyltetrahydrofolate mono-L-glutamate + dUMP => Dihydrofolic acid + 5-Thymidylic acid; catalyst: Thymidylate synthase (CDC21); EC 2.1.1.45
5. 5-Thymidylic acid + Adenosine triphosphate <=> Adenosine diphosphate + dTDP; catalyst: Thymidylate kinase (CDC8); EC 2.7.4.9
6. dTDP + Adenosine triphosphate => Adenosine diphosphate + Thymidine 5'-triphosphate; catalyst: nucleoside diphosphate kinase
7. a reduced NrdH glutaredoxin-like protein + Uridine 5'-diphosphate => Water + an oxidized NrdH glutaredoxin-like protein + dUDP; catalyst: Ribonucleoside-diphosphate reductase 1 (RNR1, RNR4)
8. dUDP + Adenosine triphosphate => Deoxyuridine triphosphate + Adenosine diphosphate; catalyst: nucleoside diphosphate kinase
9. reduced thioredoxin + Uridine 5'-diphosphate => oxidized thioredoxin + Water + dUDP; catalyst: ribonucleoside diphosphate reductase 1
10. Uridine 5'-diphosphate + Adenosine triphosphate => Adenosine diphosphate + Uridine triphosphate; catalyst: nucleoside diphosphate kinase; EC 2.7.4.6
11. a reduced flavodoxin + Uridine triphosphate => an oxidized flavodoxin + Deoxyuridine triphosphate + Water; catalyst: ribonucleoside-triphosphate reductase
12. Water + L-Glutamine + Uridine triphosphate + Adenosine triphosphate => Adenosine diphosphate + L-Glutamic acid + Cytidine triphosphate + Hydrogen Ion + Phosphate; catalyst: CTP synthase; EC 6.3.4.2
13. Water + Hydrogen carbonate + L-Glutamine + 2 Adenosine triphosphate => 2 Adenosine diphosphate + L-Glutamic acid + 2 Hydrogen Ion + Carbamoyl phosphate + Phosphate; catalyst: carbamoyl phosphate synthetase (URA2); EC 6.3.5.5
14. L-Aspartic acid + Carbamoyl phosphate => Hydrogen Ion + Phosphate + N-carbamoyl-L-aspartate; catalyst: aspartate transcarbamylase (URA2); EC 2.1.3.2
15. Hydrogen Ion + N-carbamoyl-L-aspartate => Water + 4,5-Dihydroorotic acid; catalyst: dihydroorotase (URA4); EC 3.5.2.3
16. 4,5-Dihydroorotic acid + Ubiquinone-1 => Orotic acid + Ubiquinol-1; EC 1.3.5.2
17. Orotic acid + Phosphoribosyl pyrophosphate => Orotidylic acid + Pyrophosphate; catalyst: orotate phosphoribosyltransferase (URA10); EC 2.4.2.10
18. Orotidylic acid + Hydrogen Ion => Uridine 5'-monophosphate + Carbon dioxide; catalyst: orotidine-5'-phosphate decarboxylase; EC 4.1.1.23
19. Uridine 5'-monophosphate + Adenosine triphosphate => Adenosine diphosphate + Uridine 5'-diphosphate; catalyst: UMP kinase; EC 2.7.4.22
20. Water + Cytidine triphosphate => CDP + Hydrogen Ion + Phosphate
21. CDP + a reduced NrdH glutaredoxin-like protein => Water + an oxidized NrdH glutaredoxin-like protein + dCDP; catalyst: ribonucleoside-diphosphate reductase 2
22. dCDP + Adenosine triphosphate => dCTP + Adenosine diphosphate; catalyst: nucleoside diphosphate kinase
23. CDP + reduced thioredoxin => Water + oxidized thioredoxin + dCDP; catalyst: ribonucleoside diphosphate reductase 1 (RNR1); EC 1.17.4.1

Regulation
Activation (+): PRPP Biosynthesis; Phosphoribosyl pyrophosphate
Activation (+): L-Glutamate Metabolism; L-Glutamine

Linked pathways
PRPP Biosynthesis (SMP0121137); L-Glutamate Metabolism (SMP0121138)

Proteins
Thymidylate kinase (CDC8, P00572); Ribonucleoside-diphosphate reductase small chain 2 (RNR4, P49723); Ribonucleoside-diphosphate reductase large chain 1 (RNR1, P21524); Dihydroorotase (URA4, P20051); Protein URA2 (URA2, P07259); Orotate phosphoribosyltransferase 2 (URA10, P30402); Thymidylate synthase (CDC21, P06785)

Metabolites
4,5-Dihydroorotic acid; 5,10-methenyltetrahydrofolate mono-L-glutamate; 5-Thymidylic acid; Adenosine diphosphate; Adenosine triphosphate; Ammonium; CDP; Carbamoyl phosphate; Carbon dioxide; Cytidine triphosphate; Deoxyuridine triphosphate; Dihydrofolic acid; Hydrogen Ion; Hydrogen carbonate; L-Aspartic acid; L-Glutamic acid; L-Glutamine; N-carbamoyl-L-aspartate; Orotic acid; Orotidylic acid; Phosphate; Phosphoribosyl pyrophosphate; Pyrophosphate; Thymidine 5'-triphosphate; Ubiquinol-1; Ubiquinone-1; Uridine 5'-diphosphate; Uridine 5'-monophosphate; Uridine triphosphate; Water; a reduced NrdH glutaredoxin-like protein; a reduced flavodoxin; an oxidized NrdH glutaredoxin-like protein; an oxidized flavodoxin; dCDP; dCTP; dTDP; dUDP; dUMP; oxidized thioredoxin; reduced thioredoxin

References
PMID 16669783, PMID 12472466, PMID 1659321, PMID 2570735

Pathway: Pyrimidine Metabolism (SMP0002370, PW002469)